NPY1 (SGD:S000003035)
Organism: Saccharomyces cerevisiae S288C
Type: Gene Ontology causal activity model

Annotated activities:
- NPY1 has NADH pyrophosphatase activity; occurs in peroxisome; part of NAD+ catabolic process [PMID 11361135]
- NPY1 has zinc ion binding [PMID 30358795]
Other statements:
- NPY1 (located in cytoplasm) [PMID 11914276]
- NPY1 (located in cytosol) [PMID 26928762]